Organism: Rattus norvegicus
Source: CORUM
Cell line: brain
Purification: pull down; coimmunoprecipitation
Reference: PMID 12873381

Subunits (3):
- Hap1 (huntingtin-associated protein 1): Huntingtin-associated protein 1
- Htt (huntingtin): Huntingtin
- Itpr1 (inositol 1,4,5-trisphosphate receptor, type 1): Inositol 1,4,5-trisphosphate receptor type 1

Complex: InsP3R1-HAP1A-Htt complex
HAP1A facilitates functional effects of Htt and Htt(exp) on InsP3R1 in planar lipid bilayers (PMID:15379999).
Functions: calcium-mediated signaling
Disease: Htt is involved in Huntingtons disease (PMID:15379999).
